Clozapine
Rattus norvegicus, Comparative Toxicogenomics Database, MeSH D003024

Clozapine results in increased expression of mRNA:
- Akt2, Aldoa, Aldoc, Ap2b1, Camk2a, Camk4, Ccnd3, Ccnl1, Cdk4, Cdk5, Dclk1, Eno1, Gapdh, Got2, Gstm1, Ldhb, Map1a, Map3k1, Map3k12, Pfkp, Pgk1, Pkm, Ppp2r1a, Prkaca, Prkacb, Prkcb, Prkce, Prkcz, Rgs4, Rgs8, Snap25, Sod3, Stx1a, Stx1b, Stx4, Syn2, Syt11, Syt4, Tpi1, Vamp1, Vamp2 (PMID 15860345)
- Coil, Cpn1, Ctrl, Ctsk, Dennd10, Supt3h (PMID 16715494)
- Chga, Id2, Ppp3ca, Sec1, Sos1 (PMID 12437575)
- Fosb, Fosl2, Jun, Junb (PMID 12093589)
- Cyb5b, Gfap, Ndufv2 (PMID 19441803)
- Gabrb3, Gad2, Grik2 (PMID 18923069)
- Gad1, Nts, Penk (PMID 12887421)
- Fosl1, Sgk1 (PMID 18208916)
- Pde10a, Pde4b (PMID 18222493)
- Bcl2 (PMID 15126120)
- Bdnf (PMID 12478621)
- Calm2 (PMID 19289156)
- Cck (PMID 10974607)
- Dab1 (PMID 19359144)
- Fgf2 (PMID 11264663)
- Fos (PMID 11166331)
- Gip (PMID 16402076)
- Grin1 (PMID 12020038)
- Homer1 (PMID 12464447)
- Nr4a1 (PMID 10987852)
- Ntng2 (PMID 17507910)
- Rgs7 (PMID 18976543)
- Serpine2 (PMID 15354176)
- Slc18a2 (PMID 12007678)
- Sod1 (PMID 12111809)
- Ttr (PMID 15927202)

Clozapine results in decreased expression of mRNA:
- Akt1, Bet1l, Camk2b, Camk2d, Ccnd1, Clta, Cltb, Dgka, Dlat, Dusp1, Dusp6, Gna12, Gnai1, Gnai2, Gnai3, Gnas, Gstm2, Ilkap, Jun, Map2k1, Map2k2, Map2k5, Mapk1, Pkib, Ppm1a, Ppm1b, Ppp1cb, Ppp1cc, Ppp1r1a, Ppp1r2, Ppp2ca, Ppp2cb, Ppp2r2a, Sod2, Unc13a (PMID 15860345)
- Adam1a, Axin2, Cacna1a, Crhbp, Csnk2a1, Gimap5, Grk6, Htr1d, Inha, Mas1, Pik3r3 (PMID 16715494)
- Chga, Hpcal1, Rab12, Sec1, Sos1, Syt5, Vsnl1 (PMID 12437575)
- Grik5, Grin2b, Grin2c, Slc6a2 (PMID 18923069)
- Arc, Egr1, Nptx2 (PMID 18208916)
- Prkacb, Prkar2a, Prkar2b (PMID 11907174)
- Fosb, Jund (PMID 12093589)
- Grin1, Grin2a (PMID 12608697)
- Slc1a1, Slc1a2 (PMID 12873733)
- Bdnf (PMID 11488957)
- Cartpt (PMID 14696011)
- Drd2 (PMID 15781964)
- Htr2a (PMID 14751426)
- Htr2c (PMID 17868938)
- Ngfr (PMID 12111809)
- Npy (PMID 16516965)
- Nr4a1 (PMID 10987852)
- Penk (PMID 1635659)
- Ppp3ca (PMID 16033416)
- Rorb (PMID 11564422)
- Tac1 (PMID 10974607)
- Th (PMID 12645084)

Clozapine results in decreased expression of protein:
- Camk2a, Camk4, Camkk1, Camkk2 (PMID 19289156)
- Prkacb, Prkar2a, Prkar2b (PMID 11907174)
- Atp5f1b, Atp6v1b2 (PMID 19441803)
- Egr1, Egr2 (PMID 17028028)
- Glp1r, Mfn2 (PMID 37087062)
- Nfkb1, Rela (PMID 16500086)
- Pde4a, Pde4b (PMID 20222156)
- Bax (PMID 17069804)
- Fos (PMID 11440804)
- Gfap (PMID 18585900)
- Htr2a (PMID 14751426)
- Il10 (PMID 24709159)
- Ppp3ca (PMID 16033416)
- Reln (PMID 19359144)
- Slc1a2 (PMID 11443521)
- Th (PMID 12645084)

Clozapine results in increased expression of protein:
- Ctnnb1, Dvl3, Gsk3a, Gsk3b (PMID 16144542)
- Gip, Lep (PMID 16402076)
- Pde10a, Pde4b (PMID 18222493)
- Adipoq (PMID 17933447)
- Bcl2 (PMID 15126120)
- Bdnf (PMID 17442489)
- Chrm1 (PMID 18806925)
- Fos (PMID 11166331)
- Fosb (PMID 11259127)
- Gja1 (PMID 18585900)
- Gnb3 (PMID 16141801)
- Ppp1r9b (PMID 16844384)
- Serpine2 (PMID 15354176)
- Slc18a2 (PMID 12007678)
- Th (PMID 17028028)
- Tnf (PMID 24709159)
- Ttr (PMID 15927202)

Clozapine affects the expression of mRNA:
- Mapk14, Mapk6, Mapk9, Stx8 (PMID 15860345)
- Hpcal4, Rasgrf1, Stxbp1 (PMID 12437575)

Clozapine binds to protein:
- Drd1, Drd2, Htr1a, Htr2a, Htr2c (PMID 9723970)

Clozapine results in increased secretion of protein:
- Cxcl1, Il1b, Tnf (PMID 34935985)

Clozapine results in decreased activity of protein:
- Htr2a (PMID 15380371)
- Slc1a2 (PMID 11443521)
- Th (PMID 15983997)

Clozapine results in decreased expression of mRNA alternative form:
- Rxrg, Thra, Thrb (PMID 11564422)

Clozapine analog binds to protein:
- Drd2, Drd4 (PMID 11997696)

Clozapine results in increased expression of mRNA alternative form:
- Drp2 (PMID 16715494)
- Thra (PMID 11564422)

Clozapine analog results in increased expression of protein:
- Fos, Prl (PMID 11997696)

Clozapine affects the expression of protein:
- Nrg1 (PMID 18184445)
- Prkcb (PMID 15967061)

Clozapine results in increased activity of protein:
- Casp3 (PMID 24709159)

Clozapine affects the phosphorylation of protein:
- Erbb2 (PMID 26961615)

Clozapine results in increased expression of:
- Slc6a4 (PMID 12007678)

Interactions in context:
- Clozapine inhibits the reaction [Bromocriptine results in increased expression of ABCB1 protein] (PMID 9111066)
- Clozapine inhibits the reaction [N-n-propylnorapomorphine results in increased expression of ABCB1 protein] (PMID 9111066)
- Clozapine inhibits the reaction [Quinpirole results in increased expression of ABCB1 protein] (PMID 9111066)
- Clozapine inhibits the reaction [Bromocriptine results in increased activity of ABCB1B promoter] (PMID 9111066)
- Clozapine inhibits the reaction [N-n-propylnorapomorphine results in increased activity of ABCB1B promoter] (PMID 9111066)
- Clozapine inhibits the reaction [Quinpirole results in increased activity of ABCB1B promoter] (PMID 9111066)
- [Clozapine co-treated with 1-(carboxymethylthio)tetradecane] results in increased activity of ACOX1 protein (PMID 23226405)
- [Clozapine co-treated with 1-(carboxymethylthio)tetradecane] results in increased expression of ACOX1 mRNA (PMID 23226405)
- Clozapine binds to and results in decreased activity of ADRA1A protein (PMID 16545797)
- Clozapine results in decreased expression of and results in decreased reduction of ALB protein (PMID 31400341)
- APOA5 gene polymorphism affects the susceptibility to Clozapine (PMID 17726453)
- Clozapine inhibits the reaction [Dizocilpine Maleate results in decreased expression of CCK mRNA] (PMID 16567023)
- Clozapine inhibits the reaction [Dizocilpine Maleate results in decreased expression of CCK protein] (PMID 16567023)
- Clozapine inhibits the reaction [Dextroamphetamine results in decreased expression of CHRM1 protein] (PMID 18806925)
- [Tolcapone results in decreased activity of COMT protein] promotes the reaction [Clozapine results in increased abundance of Dopamine] (PMID 15190105)
- [Clozapine co-treated with 1-(carboxymethylthio)tetradecane] results in increased activity of CPT2 protein (PMID 23226405)
- [Clozapine co-treated with 1-(carboxymethylthio)tetradecane] results in increased expression of CPT2 mRNA (PMID 23226405)
- DRD2 protein affects the reaction [Clozapine results in increased expression of CTNNB1 protein] (PMID 16144542)
- belnacasan inhibits the reaction [Clozapine results in increased secretion of CXCL1 protein] (PMID 34935985)
- Clozapine inhibits the reaction [Tetrachlorodibenzodioxin results in increased activity of CYP1A1 protein] (PMID 18493746)
- Clozapine inhibits the reaction [Tetrachlorodibenzodioxin results in increased activity of CYP1A2 protein] (PMID 18493746)
- Bromocriptine promotes the reaction [Clozapine results in decreased expression of DRD2 mRNA] (PMID 15781964)
- Clozapine binds to and results in decreased activity of DRD2 protein (PMID 16033416)
- [Clozapine binds to and results in decreased activity of DRD2 protein] which results in increased expression of PPP3CA protein (PMID 16033416)
- Clozapine promotes the reaction [Dopamine binds to DRD2 protein] (PMID 15716360)
- DRD2 protein affects the reaction [Clozapine results in increased expression of DVL3 protein] (PMID 16144542)
- DRD2 protein affects the reaction [Clozapine results in increased expression of GSK3A protein] (PMID 16144542)
- DRD2 protein affects the reaction [Clozapine results in increased expression of GSK3B protein] (PMID 16144542)
- DRD2 protein affects the susceptibility to Clozapine (PMID 11997696)
- Clozapine results in increased expression of and results in increased phosphorylation of ERBB4 protein (PMID 26961615)
- Clozapine affects the reaction [Haloperidol results in increased expression of FOS protein] (PMID 10435392)
- Cycloserine promotes the reaction [Clozapine results in increased expression of FOS mRNA] (PMID 12464447)
- PGRMC1 protein inhibits the reaction [Clozapine results in decreased expression of GLP1R protein] (PMID 37087062)
- Cycloserine inhibits the reaction [Clozapine results in increased expression of HOMER1 mRNA] (PMID 12464447)
- alpha-cyano-(3,4-dihydroxy)-N-benzylcinnamide inhibits the reaction [[[Clozapine binds to and results in decreased activity of HTR2A protein] which results in increased phosphorylation of JAK2 protein] which results in increased expression of RGS7 protein] (PMID 18976543)
- Clozapine binds to and results in decreased activity of HTR2A protein (PMID 18976543)
- [Clozapine binds to and results in decreased activity of HTR2A protein] which results in increased phosphorylation of JAK2 protein (PMID 18976543)
- [[Clozapine binds to and results in decreased activity of HTR2A protein] which results in increased phosphorylation of JAK2 protein] which results in increased expression of RGS7 protein (PMID 18976543)
- Clozapine promotes the reaction [Phencyclidine results in decreased activity of HTR2A protein] (PMID 15380371)
- belnacasan inhibits the reaction [Clozapine results in increased secretion of IL1B protein] (PMID 34935985)
- PGRMC1 protein inhibits the reaction [Clozapine results in decreased expression of MFN2 protein] (PMID 37087062)
- Clozapine inhibits the reaction [Cyclic AMP binds to PRKAR2A protein] (PMID 11907174)
- Clozapine inhibits the reaction [Cyclic AMP binds to PRKAR2B protein] (PMID 11907174)
- Clozapine inhibits the reaction [Phencyclidine results in decreased expression of PVALB mRNA] (PMID 12589379)
- Clozapine inhibits the reaction [1-Methyl-4-phenylpyridinium results in increased expression of SOD1 mRNA] (PMID 12752374)
- Clozapine inhibits the reaction [Haloperidol results in decreased expression of SOD1 protein] (PMID 16564057)
- Clozapine inhibits the reaction [Dizocilpine Maleate results in decreased expression of SST mRNA] (PMID 16567023)
- Clozapine inhibits the reaction [Dizocilpine Maleate results in decreased expression of SST protein] (PMID 16567023)
- Ethylmaleimide inhibits the reaction [Clozapine results in decreased expression of TH protein] (PMID 15983997)
- belnacasan inhibits the reaction [Clozapine results in increased secretion of TNF protein] (PMID 34935985)

Effects on cell and tissue processes:
- Clozapine results in decreased androst-4-ene-3,17-dione biosynthetic process, in Ovary, Theca Cells (PMID 28322891)
- Clozapine results in increased apoptotic process, in Myocardium (PMID 24709159)
- Clozapine results in decreased ATP biosynthetic process, in Ovary, Theca Cells (PMID 28322891)
- Clozapine results in increased cell migration, in Heart Ventricles, Myocardium (PMID 26961615)
- Clozapine affects chemical synaptic transmission, in Prefrontal Cortex, Pyramidal Cells (PMID 12619040)
- Clozapine affects chemical synaptic transmission, in Hippocampus (PMID 8508910)
- Clozapine affects chemical synaptic transmission, in Cerebral Cortex (PMID 11443521)
- Clozapine results in increased detection of oxidative stress, in Liver (PMID 24486436)
- Clozapine results in increased filopodium assembly, in Hippocampus, Neurons (PMID 16844384)
- Clozapine results in decreased glutathione biosynthetic process, in Heart (PMID 24709159)
- Clozapine results in decreased glutathione peroxidase activity, in Myocardium (PMID 24709159)
- Clozapine inhibits the reaction [Serotonin results in increased inhibitory postsynaptic potential], in Olfactory Pathways, Pyramidal Cells (PMID 7513386)
- Clozapine results in increased lactate biosynthetic process, in Ovary, Theca Cells (PMID 28322891)
- Clozapine results in increased lactate dehydrogenase activity, in Serum (PMID 24709159)
- Clozapine affects lymphocyte homeostasis, in Lymphocytes (PMID 34935985)
- Clozapine results in decreased NADH dehydrogenase (ubiquinone) activity, in Ovary, Theca Cells, Mitochondria (PMID 28322891)
- Clozapine results in increased negative regulation of mitochondrial membrane potential, in PC12 Cells (PMID 37087062)
- PGRMC1 protein inhibits the reaction [Clozapine results in increased negative regulation of mitochondrial membrane potential], in PC12 Cells (PMID 37087062)
- Clozapine affects neutrophil homeostasis, in Neutrophils (PMID 34935985)
- belnacasan inhibits the reaction [[Clozapine results in increased positive regulation of cytokine production involved in inflammatory response] which results in increased secretion of CXCL1 protein], in Blood (PMID 34935985)
- belnacasan inhibits the reaction [[Clozapine results in increased positive regulation of cytokine production involved in inflammatory response] which results in increased secretion of CXCL1 protein], in Spleen (PMID 34935985)
- belnacasan inhibits the reaction [[Clozapine results in increased positive regulation of cytokine production involved in inflammatory response] which results in increased secretion of CXCL1 protein], in Bone Marrow (PMID 34935985)
- belnacasan inhibits the reaction [[Clozapine results in increased positive regulation of cytokine production involved in inflammatory response] which results in increased secretion of IL1B protein], in Blood (PMID 34935985)
- belnacasan inhibits the reaction [[Clozapine results in increased positive regulation of cytokine production involved in inflammatory response] which results in increased secretion of IL1B protein], in Spleen (PMID 34935985)
- belnacasan inhibits the reaction [[Clozapine results in increased positive regulation of cytokine production involved in inflammatory response] which results in increased secretion of IL1B protein], in Bone Marrow (PMID 34935985)
- belnacasan inhibits the reaction [[Clozapine results in increased positive regulation of cytokine production involved in inflammatory response] which results in increased secretion of TNF protein], in Blood (PMID 34935985)
- belnacasan inhibits the reaction [[Clozapine results in increased positive regulation of cytokine production involved in inflammatory response] which results in increased secretion of TNF protein], in Spleen (PMID 34935985)
- belnacasan inhibits the reaction [[Clozapine results in increased positive regulation of cytokine production involved in inflammatory response] which results in increased secretion of TNF protein], in Bone Marrow (PMID 34935985)
- Clozapine promotes the reaction [[[CASP1 protein results in increased positive regulation of cytokine production involved in inflammatory response] which results in increased positive regulation of interleukin-1 beta production] which results in increased secretion of IL1B protein], in Blood (PMID 34935985)
- Clozapine promotes the reaction [[[CASP1 protein results in increased positive regulation of cytokine production involved in inflammatory response] which results in increased positive regulation of interleukin-1 beta production] which results in increased secretion of IL1B protein], in Spleen (PMID 34935985)
- Clozapine promotes the reaction [[[CASP1 protein results in increased positive regulation of cytokine production involved in inflammatory response] which results in increased positive regulation of interleukin-1 beta production] which results in increased secretion of IL1B protein], in Bone Marrow (PMID 34935985)
- [Clozapine results in increased positive regulation of cytokine production involved in inflammatory response] which results in increased secretion of CXCL1 protein, in Blood (PMID 34935985)
- [Clozapine results in increased positive regulation of cytokine production involved in inflammatory response] which results in increased secretion of CXCL1 protein, in Spleen (PMID 34935985)
- [Clozapine results in increased positive regulation of cytokine production involved in inflammatory response] which results in increased secretion of CXCL1 protein, in Bone Marrow (PMID 34935985)
- [Clozapine results in increased positive regulation of cytokine production involved in inflammatory response] which results in increased secretion of IL1B protein, in Blood (PMID 34935985)
- [Clozapine results in increased positive regulation of cytokine production involved in inflammatory response] which results in increased secretion of IL1B protein, in Spleen (PMID 34935985)
- [Clozapine results in increased positive regulation of cytokine production involved in inflammatory response] which results in increased secretion of IL1B protein, in Bone Marrow (PMID 34935985)
- [Clozapine results in increased positive regulation of cytokine production involved in inflammatory response] which results in increased secretion of TNF protein, in Blood (PMID 34935985)
- [Clozapine results in increased positive regulation of cytokine production involved in inflammatory response] which results in increased secretion of TNF protein, in Spleen (PMID 34935985)
- [Clozapine results in increased positive regulation of cytokine production involved in inflammatory response] which results in increased secretion of TNF protein, in Bone Marrow (PMID 34935985)
- Clozapine results in increased positive regulation of reactive oxygen species biosynthetic process, in PC12 Cells (PMID 37087062)
- PGRMC1 protein inhibits the reaction [Clozapine results in increased positive regulation of reactive oxygen species biosynthetic process], in PC12 Cells (PMID 37087062)
- Clozapine results in decreased progesterone biosynthetic process, in Ovary, Theca Cells (PMID 28322891)
- Clozapine inhibits the reaction [Carbachol affects regulation of membrane potential], in Olfactory Pathways, Interneurons (PMID 7513386)
- Clozapine inhibits the reaction [Serotonin affects regulation of membrane potential], in Olfactory Pathways, Interneurons (PMID 7513386)
- Clozapine results in decreased regulation of mitochondrial membrane potential, in Ovary, Theca Cells (PMID 28322891)
- Clozapine results in decreased xenobiotic metabolic process, in Blood (PMID 33957192)
- Clozapine results in decreased xenobiotic metabolic process, in Brain (PMID 33957192)
- Clozapine results in decreased xenobiotic metabolic process, in Cerebrospinal Fluid (PMID 33957192)
- Clozapine results in decreased xenobiotic metabolic process, in Microsomes, Liver (PMID 33957192)
- [Clozapine results in decreased xenobiotic metabolic process] which results in decreased chemical synthesis of Paliperidone Palmitate, in Microsomes, Liver (PMID 33957192)
- [Clozapine results in decreased xenobiotic metabolic process] which results in decreased hydroxylation of Risperidone, in Microsomes, Liver (PMID 33957192)
- [Clozapine results in decreased xenobiotic metabolic process] which results in decreased metabolism of and results in increased abundance of Risperidone, in Blood (PMID 33957192)
- [Clozapine results in decreased xenobiotic metabolic process] which results in decreased metabolism of and results in increased abundance of Risperidone, in Brain (PMID 33957192)
- [Clozapine results in decreased xenobiotic metabolic process] which results in decreased metabolism of and results in increased abundance of Risperidone, in Cerebrospinal Fluid (PMID 33957192)
